AR-HEY1 complex
Homo sapiens, CORUM

Supporting evidence for cross-talk between Notch and androgen-signaling pathways appears from HEY1, a member of the basic helix-loop-helix-orange family of transcriptional repressors that mediate Notch signaling and interacts with the androgen receptor (AR) in a ligand-independent manner. Androgen-dependent AR transcriptional activity is inhibited by HEY1, and expression of a constitutively active form of Notch represses transactivation by the AR.

Functions: nucleus; regulation of DNA-templated transcription; response to testosterone; cellular response to steroid hormone stimulus
Drugs: Using luciferase reporter gene experiments in COS-1 cells, it was shown that (the non-FDA approved drug) Metribolone (R1881) increases the activity of the AR-HEY1 complex (PMID: 15684393). However, HEY1 is a repressor of the AR transactivation activity.
Cell line: LNCaP cells
Purification: gst pull down; fluorescence microscopy
Reference: PMID 15684393

Subunits (2):
- AR (androgen receptor): Androgen receptor
- HEY1 (hes related family bHLH transcription factor with YRPW motif 1): Hairy/enhancer-of-split related with YRPW motif protein 1
